Organism: Homo sapiens

Complexes listed under this subunit:
- [this subunit] x4 [PDB; PDB:7q1l, PDB:1bp5, PDB:9h49, PDB:5dyh, PDB:3v83, PDB:1btj, PDB:2hav, PDB:4x1d]

Subunit: TF